Organism: Homo sapiens
Category: Drug Action

Compounds and other labels in the diagram
Naphazoline

Pathway: Naphazoline Drug Metabolism Action Pathway (PW145752)